Organism: Homo sapiens
Source: CORUM
Cell line: HEK293T cells
Purification: anti tag coimmunoprecipitation
Reference: PMID 18439848

Subunits (3):
- TANK (TRAF family member associated NFKB activator): TRAF family member-associated NF-kappa-B activator
- TRADD (TNFRSF1A associated via death domain): Tumor necrosis factor receptor type 1-associated DEATH domain protein
- TRAF3 (TNF receptor associated factor 3): TNF receptor-associated factor 3

Complex: TANK-TRADD-TRAF3 complex
RIG-I-mediated interferon responses are dependent on a molecular complex that contains at least TRADD, TRAF3, and TANK. This complex acts downstream of Cardif but upstream of TBK1 and IKKepsilon.
Synonyms: TRADD-TRAF3-TANK complex
Functions: pattern recognition receptor signaling pathway; positive regulation of type I interferon production; RIG-I signaling pathway; innate immune response; defense response to virus
